MNXR183083: reaction in the MetaNetX namespace

Reaction: UDP (MNXM1102128) + Linear B type 2 trisaccharide (MNXM527962) = UDP-alpha-D-galactose (MNXM1104754) + N-acetyllactosamine (MNXM729847)
Not balanced or not checked.
Compounds:
- UDP (MNXM1102128; chebi:58223), C9H11N2O12P2, charge -3, SMILES O=C1C=CN([C@@H]2O[C@H](COP(=O)([O-])OP(=O)([O-])[O-])[C@@H](O)[C@H]2O)C(=O)N1
- Linear B type 2 trisaccharide (MNXM527962; seedM:cpd21628)
- UDP-alpha-D-galactose (MNXM1104754; chebi:66914), C15H22N2O17P2, charge -2, SMILES O=C1C=CN([C@@H]2O[C@H](COP(=O)([O-])OP(=O)([O-])O[C@H]3O[C@H](CO)[C@H](O)[C@H](O)[C@H]3O)[C@@H](O)[C@H]2O)C(=O)N1
- N-acetyllactosamine (MNXM729847; chebi:16153), C14H25NO11, charge 0, SMILES CC(=O)N[C@@H]1[C@@H](O)[C@H](O[C@@H]2O[C@H](CO)[C@H](O)[C@H](O)[C@H]2O)[C@@H](CO)O[C@H]1O

The same reaction in each source database:
- ModelSEED rxn39619: UDP-galactose + N-Acetyllactosamine = UDP + Linear B type 2 trisaccharide
